Organism: Homo sapiens

Regulation collected from pathway and interaction resources:
1. AR (Androgen receptor) regulates transcription of [this gene product] [HTRIdb; PMID 20610535]
2. Binding partners, no direction known: KASH5 [HuRI, IntAct; PMID 25416956, 32296183]

Intercellular roles and location: intracellular, transmembrane

Target: JAGN1
Identifier: Q8N5M9
Protein name: Protein jagunal homolog 1